# GABAergic synapse
Organism: Homo sapiens
SIGNOR pathway: SIGNOR-GSP

Gamma aminobutyric acid (GABA) is the most abundant inhibitory neurotransmitter in the mammalian central nervous system (CNS). GABA binds to ionotropic GABA(a) receptors that mediate fast GABA responses by triggering chloride channel openings and metabotropic GABA(b) receptor that trigger slower responses by activating G-proteins and influencing second messenger systems. Glycine exerts its inhibitory effects via specific glycine receptors (GlyRs) anion channel and the resulting influx of Cl− ions hyperpolarizes the postsynaptic cell, thereby inhibiting neuronal firing.

Causal relations, from stimulus to outcome:
1. glycine (small molecule) [extracellular] up-regulates the activity of GlyR (protein family) [receptor] by chemical activation.
  Evidence (PMID 18721822; Homo sapiens): The glycine receptor chloride channel (GlyR), a member of the pentameric Cys-loop ion channel receptor family, mediates inhibitory neurotransmission in the spinal cord, brainstem and retina.
2. gamma-aminobutyric acid (small molecule) [extracellular] up-regulates the activity of GABA-A (protein family) [receptor] by chemical activation.
  Evidence (PMID 18790874; Homo sapiens, central nervous system): Gamma-Aminobutyric acid (GABA1), the major inhibitory neurotransmitter in the brain, exerts its action via ionotropic GABAA and metabotropic GABAB receptors. GABAA receptors (GABAA-Rs) are the major inhibitory receptors in the central nervous system (CNS).
3. gamma-aminobutyric acid (small molecule) [extracellular] up-regulates the activity of GABA-B receptor (complex) [receptor] by chemical activation.
  Evidence (PMID 18790874; Homo sapiens): Gamma-Aminobutyric acid (GABA1), the major inhibitory neurotransmitter in the brain, exerts its action via ionotropic GABAA and metabotropic GABAB receptors. GABAA receptors (GABAA-Rs) are the major inhibitory receptors in the central nervous system (CNS).
4. BDNF (Neurotrophic factor BDNF precursor form) [extracellular] up-regulates Synaptic_plasticity (phenotype) (indirect).
  Evidence (PMID 32603820; Homo sapiens, brain): BDNF is a central driver of synaptic plasticity and memory formation and its decreased levels may contribute to the degeneration of specific neuronal populations and progressive atrophy of neurons in the AD-affected brain
5. GABARAP (Gamma-aminobutyric acid receptor-associated protein) [receptor] up-regulates the activity of GPHN by binding.
  Evidence (PMID 25882190; Homo sapiens, neuron): The GABA(A)R-associated protein GABARAP was found to bind to the gamma2 subunit of GABA(A)Rs. Here we show that GABARAP interacts with gephyrin in both biochemical assays and transfected cells. Our data indicate that GABARAP-gephyrin interactions are not important for postsynaptic GABA(A)R anchoring but may be implicated in receptor sorting and/or targeting mechanisms.
6. GABARAP [receptor] up-regulates the activity of GABA-A (protein family) [receptor] by binding.
  Evidence (PMID 25882190; Homo sapiens, neuron): GABARAP was originally isolated as a binding partner of the GABAA receptor γ2-subunit in a yeast two-hybrid screen, and was suggested to have a role in the targeting and clustering of GABAA receptors.
7. SLC12A2 (Solute carrier family 12 member 2) [receptor] up-regulates the quantity of chloride (small molecule) by relocalization.
  Evidence (PMID 26951057; Homo sapiens): As shown in Fig. 2, the intracellular Cl− concentration is regulated mainly by two cation-chloride cotransporters, NKCC1 and KCC2 [32]. NKCC1 imports Cl− whereas KCC2 extrudes intracellular Cl−.
8. SLC12A5 (Solute carrier family 12 member 5) [receptor] down-regulates the activity of chloride (small molecule) by relocalization.
  Evidence (PMID 26951057; Homo sapiens): As shown in Fig. 2, the intracellular Cl− concentration is regulated mainly by two cation-chloride cotransporters, NKCC1 and KCC2 [32]. NKCC1 imports Cl− whereas KCC2 extrudes intracellular Cl−.
9. AP-2 complex (complex: AP2A2, AP2S1, AP2B1, AP2M1) down-regulates the quantity of GABA-A (protein family) [receptor] by relocalization.
  Evidence (PMID 25600368; Homo sapiens, neuron): The endocytosis of GABAARs is regulated by the interaction of the AP2 complex with β and γ2 subunits. Phosphorylation of β3 (S408/S409) and γ2 (Y365/Y367) by PKA/PKC and Src/Fyn, respectively, prevents binding to AP2 and thus stabilizes these receptors at the cell surface.
10. GABA-B receptor (complex: GABBR2, GABBR1) [receptor] up-regulates the activity of GNB/GNG (complex) by binding.
  Evidence (PMID 20655485; Homo sapiens, neuron): The main G b/g-dependent effectors of presynaptic GABAB receptors are P/Q-and N-type voltage-dependent Ca2+ channels. GABAB receptors inhibit these Ca2+ channels at excitatory and inhibitory terminals, thereby restricting neurotransmitter release.
11. GABA-B receptor (complex) [receptor] up-regulates the activity of GNB5 by binding.
  Evidence (PMID 30541966; Homo sapiens): GABAB receptors are G protein-coupled receptors that mediate slow and prolonged inhibitory action, via activation of Gαi/o-type proteins. GABAB receptors mediate their inhibitory action through activating inwardly rectifying K+ channels, inactivating voltage-gated Ca2+ channels, and inhibiting adenylate cyclase.
12. GABA-A (protein family: GABRP, GABRD, GABRA1, GABRB1, GABRG2, GABRR1, GABRB3, GABRR2, GABRA5, GABRA3, GABRA2, GABRB2, GABRA4, GABRE, GABRA6, GABRG1, GABRG3, GABRQ) [receptor] up-regulates the quantity of chloride (small molecule) by relocalization.
  Evidence (PMID 18790874; Homo sapiens): GABAA receptors (GABAA-Rs) are the major inhibitory receptors in the central nervous system (CNS).  Mammalian GABAA-Rs are all anion-selective channels. Increased chloride permeability generally reduces neuronal excitability (inhibition)
13. GlyR (protein family: GLRA3, GLRA1, GLRA2, GLRB) [receptor] up-regulates the quantity of chloride (small molecule) by relocalization.
  Evidence (PMID 18721822; Homo sapiens): The glycine receptor chloride channel (GlyR), a member of the pentameric Cys-loop ion channel receptor family, mediates inhibitory neurotransmission in the spinal cord, brainstem and retina.
14. chloride (small molecule) down-regulates Excitatory_synaptic_transmission (phenotype) (indirect).
  Evidence (PMID 18790874; Homo sapiens, central nervous system): GABAA receptors (GABAA-Rs) are the major inhibitory receptors in the central nervous system (CNS).  Mammalian GABAA-Rs are all anion-selective channels. Increased chloride permeability generally reduces neuronal excitability (inhibition)
15. GPHN (Gephyrin) stabilizes GABA-A (protein family) [receptor] by binding.
  Evidence (PMID 21994384; Rattus norvegicus, neuron): we demonstrate that GABA(A)Rs and gephyrin are intimately associated at inhibitory synapses in cultured rat neurons. Our results suggest that the direct binding of gephyrin to residues 360-375 of the α1 subunit and its modulation are likely to be important determinants for the stabilization of GABA(A)Rs at synaptic sites, thereby modulating the strength of synaptic inhibition.
16. GPHN up-regulates Synaptic_plasticity (phenotype) (indirect).
  Evidence (PMID 25882190; Homo sapiens, neuron): Gephyrin is believed to act as a scaffold at inhibitory synapses, in a manner analogous to that of the prototypic excitatory synaptic scaffold, PSD-95. The best-known function of gephyrin is to bring the inhibitory synaptic receptors and to stabilize them at the inhibitory synapses. gephyrin interacts with NL-2 and collybistin, suggesting that it may be critical for the maturation or maintenance of inhibitory synapses.
17. GPHN up-regulates the activity of ARHGEF9 by binding.
  Evidence (PMID 25882190; Homo sapiens): Gephyrin is believed to act as a scaffold at inhibitory synapses, in a manner analogous to that of the prototypic excitatory synaptic scaffold, PSD-95. The best-known function of gephyrin is to bring the inhibitory synaptic receptors and to stabilize them at the inhibitory synapses. gephyrin interacts with NL-2 and collybistin, suggesting that it may be critical for the maturation or maintenance of inhibitory synapses.
18. GPHN up-regulates the activity of NLGN2 [receptor] by binding.
  Evidence (PMID 25882190; Homo sapiens, neuron): Gephyrin is believed to act as a scaffold at inhibitory synapses, in a manner analogous to that of the prototypic excitatory synaptic scaffold, PSD-95. The best-known function of gephyrin is to bring the inhibitory synaptic receptors and to stabilize them at the inhibitory synapses. gephyrin interacts with NL-2 and collybistin, suggesting that it may be critical for the maturation or maintenance of inhibitory synapses.
19. NLGN2 (Neuroligin-2) [receptor] up-regulates Synaptic_plasticity (phenotype) (indirect).
  Evidence (PMID 25882190; Homo sapiens, neuron): Gephyrin is believed to act as a scaffold at inhibitory synapses, in a manner analogous to that of the prototypic excitatory synaptic scaffold, PSD-95. The best-known function of gephyrin is to bring the inhibitory synaptic receptors and to stabilize them at the inhibitory synapses. gephyrin interacts with NL-2 and collybistin, suggesting that it may be critical for the maturation or maintenance of inhibitory synapses.
20. GNB5 (Guanine nucleotide-binding protein subunit beta-5) down-regulates the activity of ADCY1 by binding.
  Evidence (PMID 21303898; Homo sapiens, dopaminergic neuron): The D2-class dopamine receptors (D2, D3, and D4) couple to the Gi/o family of G proteins and thus induce inhibition of AC
21. ARHGEF9 (Rho guanine nucleotide exchange factor 9) up-regulates Synaptic_plasticity (phenotype) (indirect).
  Evidence (PMID 25882190; Homo sapiens, neuron): Gephyrin is believed to act as a scaffold at inhibitory synapses, in a manner analogous to that of the prototypic excitatory synaptic scaffold, PSD-95. The best-known function of gephyrin is to bring the inhibitory synaptic receptors and to stabilize them at the inhibitory synapses. gephyrin interacts with NL-2 and collybistin, suggesting that it may be critical for the maturation or maintenance of inhibitory synapses.
22. GNB/GNG (complex: GNG2, GNB1) down-regulates the activity of CACNA1B [receptor] by binding.
  Evidence (PMID 20655485; Homo sapiens, neuron): The main G b/g-dependent effectors of presynaptic GABAB receptors are P/Q-and N-type voltage-dependent Ca2+ channels. GABAB receptors inhibit these Ca2+ channels at excitatory and inhibitory terminals, thereby restricting neurotransmitter release.
23. CACNA1B (Voltage-dependent N-type calcium channel subunit alpha-1B) [receptor] up-regulates the quantity of calcium(2+) (small molecule) by relocalization.
  Evidence (PMID 20655485; Homo sapiens): The main G b/g-dependent effectors of presynaptic GABAB receptors are P/Q-and N-type voltage-dependent Ca2+ channels. GABAB receptors inhibit these Ca2+ channels at excitatory and inhibitory terminals, thereby restricting neurotransmitter release.
24. ADCY1 (Adenylate cyclase type 1) up-regulates 3',5'-cyclic AMP (small molecule) by chemical modification.
  Evidence (PMID 17251915; Homo sapiens): Typically Gas stimulates adenylyl cyclase and increases levels of cyclic amp (camp), whereas galfai inhibits adenylyl cyclase and lowers camp levels, and members of the galfaq family bind to and activate phospholipase c (plc), which cleaves phosphatidylinositol bisphosphate (pip2) into diacylglycerol and inositol triphosphate (ip3). The gbeta subunits and ggamma subunits function as a dimer to activate many molecules, including phospholipases, ion channels and lipid kinases.
25. 3',5'-cyclic AMP (small molecule) up-regulates the activity of PKA (protein family) by chemical activation.
  Evidence (PMID 26687711; Homo sapiens): Inactive PKA exists as a holoenzyme, comprised of two regulatory (R) subunits and two catalytic subunits . In the presence of cAMP, the holoenzyme becomes active by binding two cAMP molecules cooperatively to each R subunit, resulting in a conformational change in the R subunits, thus releasing the two C subunits to phosphorylate downstream targets
26. calcium(2+) (small molecule) up-regulates Excitatory_synaptic_transmission (phenotype) (indirect).
  Evidence (PMID 29953871; Homo sapiens, neuron): Ca2+ is arguably the most important second messenger in the brain because of its pivotal roles in presynaptic neurotransmitter release, postsynaptic responses, and plasticity induction.
27. PKA (protein family: PRKACA, PRKACG, PRKACB) up-regulates the quantity of GABA-A (protein family) [receptor] by phosphorylation.
  Evidence (PMID 25600368; Homo sapiens, neuron): The endocytosis of GABAARs is regulated by the interaction of the AP2 complex with β and γ2 subunits. Phosphorylation of β3 (S408/S409) and γ2 (Y365/Y367) by PKA/PKC and Src/Fyn, respectively, prevents binding to AP2 and thus stabilizes these receptors at the cell surface.
28. PKA (protein family) up-regulates the activity of CREB1 [nuclear factor] by phosphorylation at Ser119 (EILSRRPsYRKILND).
  Evidence (PMID 8386317; Homo sapiens): CREB is phosphorylated on Ser133 by PKA (protein kinase A), promoting the recruitment of the co-activator proteins CBP (CREB-binding protein) and p300; this has been proposed to increase the transcription of CREB-dependent genes.
29. CREB1 (Cyclic AMP-responsive element-binding protein 1) [nuclear factor] up-regulates the quantity of BDNF [extracellular] by transcriptional regulation.
  Evidence (PMID 32603820; Homo sapiens, brain): Brain-derived neurotrophic factor (BDNF) is a critical molecule for learning and memory. Brain BDNF levels correlate with cognitive status. Activation of CREB facilitates the transcription of crucial proteins for activity-dependent plasticity particularly BDNF.

Genes: ADCY1, AP2A2, AP2B1, AP2M1, AP2S1, ARHGEF9, BDNF, CACNA1B, CREB1, GABARAP, GABBR1, GABBR2, GABRA1, GABRA2, GABRA3, GABRA4, GABRA5, GABRA6, GABRB1, GABRB2, GABRB3, GABRD, GABRE, GABRG1, GABRG2, GABRG3, GABRP, GABRQ, GABRR1, GABRR2, GLRA1, GLRA2, GLRA3, GLRB, GNB1, GNB5, GNG2, GPHN, NLGN2, PRKACA, PRKACB, PRKACG, SLC12A2, SLC12A5